Ligand: vepugratinib
Type: synthetic organic

Targets:
fibroblast growth factor receptor 1 [FGFR1] (inhibitor, inhibition; pIC50 6.8; human)
fibroblast growth factor receptor 2 [FGFR2] (inhibitor, inhibition; pIC50 7.0; human)
fibroblast growth factor receptor 3 [FGFR3] (inhibitor, inhibition; pIC50 8.5; human)
fibroblast growth factor receptor 3 [FGFR3] (inhibitor, inhibition; pIC50 8.3; human)